Pathway figure: Vitamin A production during betta development
Paper: Retinoic acid production via the ray-finned fish gene beta-carotene oxygenase 1-like is essential for juvenile development. Lochlan Sife Krupa, et al. bioRxiv. 2025 Oct 02;233(1). PMC12621950, F7

Caption: From 0 to 5 dpf, maternally deposited retinal in the yolk is utilized to produce the essential metabolite retinoic acid and the visual chromophore (11-cis retinal). Once the yolk stores of retinal are depleted, developing betta transition to retinoid production through the metabolism of dietary carotenoids. From 5–15 dpf, betta convert β-carotene from rotifer feeds to retinal via the 15,15’ oxygenase activity of bco1l. From 15 dpf to adulthood, betta rely on the provitamin A ketocarotenoid content of Artemia feeds. These molecules are likely converted to β-carotene through an unknown pathway and subsequently cleaved by bco1l. Created in BioRender
